MASP2 (mannan-binding lectin serine peptidase 2)
Signalling relations curated in SPIKE. Organism: Homo sapiens.

Member of: MASPs (family); MBL-MASPs (complex)